Aurora Kinase A in Neuroblastoma (SBML model, repository sybila/biodivine-boolean-models)

Publication: PMID 26616283

Aurora Kinase A (AURKA) is often overexpressed in neuroblastoma (NB) with poor outcome. The causes of AURKA overexpression in NB are unknown. Here, we describe a gene regulatory network consisting of core regulators of AURKA protein expression and activation during mitosis to identify potential causes. This network was transformed to a dynamic Boolean model. Simulated activation of the serine/threonine protein kinase Greatwall (GWL, encoded by MASTL) that attenuates the pivotal AURKA inhibitor PP2A, predicted stabilization of AURKA. Consistent with this notion, gene set enrichment analysis showed enrichment of mitotic spindle assembly genes and MYCN target genes in NB with high GWL/MASTL expression. In line with the prediction of GWL/MASTL enhancing AURKA, elevated expression of GWL/MASTL was associated with NB risk factors and poor survival of patients. These results establish Boolean network modeling of oncogenic pathways in NB as a useful means for guided discovery in this enigmatic cancer.

Compartments: extracellular; cytosol

Species
- GSK3B [extracellular]: symbol S_3; fixed. Glycogen synthase kinase-3 beta Uniprot ID: P49841 Gene Name: GSK3B Gene ID: 2932
- MTCanAct [extracellular]: symbol S_4; fixed. The possible activation of PLK1 by microtubule (MT)
- AJUBA [extracellular]: symbol S_10; fixed. LIM domain-containing protein ajuba/ sprindle pole protein Uniprot ID: Q96IF1 Gene Name: AJUBA Gene ID: 84962
- STMNCanAct [extracellular]: symbol S_12; fixed. The concentration of STMN required to regulate PLK1. Protein: Stathmin UniProt ID: P16949 Gene: STMN1 Gene ID: 3925
- MT [cytosol]: symbol S_1; initial 0; levels 0-1. Microtubule
- hCPEB [cytosol]: symbol S_2; initial 0; levels 0-1. Cytoplasmic polyadenylation element-binding protein 1 Uniprot ID: Q9BZB8 Gene Name: CPEB1 Gene ID: 64506
- AURKAPresent [cytosol]: symbol S_5; initial 0; levels 0-1. Aurora Kinase A presence Gene Name: AURKA Uniprot ID: O14965 Gene ID: 6790
- ENSA [cytosol]: symbol S_6; initial 0; levels 0-1. Alpha-Endosulfine Uniprot ID: O43768 Gene Name: ENSA Gene ID: 2029
- Cytokinesis [cytosol]: symbol S_7; initial 0; levels 0-1. Last process required for cell cycle division The physical division into two daughter cells
- BORA [cytosol]: symbol S_8; initial 0; levels 0-1. Protein aurora borealis/ spindle pole protein Uniprot ID: Q6PGQ7 Gene Name: BORA Gene ID: 79866
- NEDD9 [cytosol]: symbol S_9; initial 0; levels 0-1. Enhancer of filamentation 1/ Spindle Protein Uniprot ID: Q14511 Gene Name: NEDD9 Gene ID: 4739
- CDK1CCNBComplex [cytosol]: symbol S_11; initial 0; levels 0-1. CDK1 bound to CCNB Gene Name: CDK1 Gene Name: CCNB1 Protein: G2/mitotic-specific cyclin-B1 Uniprot ID: P14635 Protein: Cyclin-dependent kinase 1 Uniprot ID: P06493 Gene ID: 983 Gene ID: 891
- WEE1 [cytosol]: symbol S_13; initial 0; levels 0-1. Wee1-like protein kinase Uniprot ID: P30291 Gene Name: WEE1 Gene ID: 7465
- CDC25B [cytosol]: symbol S_14; initial 0; levels 0-1. M-phase inducer phosphatase 2 Uniprot ID: P30305 Gene Name: CDC25B Gene ID: 994
- SpindleAssembly [cytosol]: symbol S_15; initial 0; levels 0-1. mitotic spindle assembly
- TPX2 [cytosol]: symbol S_16; initial 0; levels 0-1. Targeting protein for Xklp2 / Spindle Protein Uniprot ID: Q9ULW0 Gene Name: TPX2
- CentrosomeMat [cytosol]: symbol S_17; initial 0; levels 0-1. Centrosome maturation
- AURKAActive [cytosol]: symbol S_18; initial 0; levels 0-1. Aurora Kinase A Active Form Uniprot ID: O14965 Gene Name: AURKA Gene ID: 6790
- STMN [cytosol]: symbol S_19; initial 0; levels 0-1. Stathmin Uniprot ID: P16949 Gene Name: STMN1 Gene ID: 3925
- PP1 [cytosol]: symbol S_20; initial 0; levels 0-1. Serine/threonine-protein phosphatase PP1-alpha catalytic subunit Uniprot ID: P62136 Gene Name: PPP1CA Gene ID: 5499
- GWL_MASTL [cytosol]: symbol S_21; initial 0; levels 0-1. Serine/threonine-protein kinase greatwall Uniprot ID: Q96GX5 Gene Name: MASTL Gene ID: 84930
- PLK1 [cytosol]: symbol S_22; initial 0; levels 0-1. Serine/threonine-protein kinase PLK1 / polo-like kinase Uniprot ID: P53350 Gene Name: PLK1 Gene ID: 5499
- PP2A [cytosol]: symbol S_23; initial 0; levels 0-1. Serine/threonine-protein phosphatase 2A catalytic subunit alpha isoform Uniprot ID: P67775 Gene Name: PPP2CA Gene ID: 5515

Logical rules
- MT [cytosol]: level 1 if not (S_19 = 1); otherwise 0
   inputs: STMN [cytosol] (inhibits)
   STMN inhibits MT.
- hCPEB [cytosol]: level 1 if S_18 = 1; otherwise 0
   inputs: AURKAActive [cytosol] (activates)
   AURKAActive activates hCPEB.
- AURKAPresent [cytosol]: level 1 if not (S_23 = 1); otherwise 0
   inputs: PP2A [cytosol] (inhibits)
   PP2A inhibits AURKAPresent.
- ENSA [cytosol]: level 1 if S_21 = 1; otherwise 0
   inputs: GWL_MASTL [cytosol] (activates)
   GWL_MASTL activates ENSA.
- Cytokinesis [cytosol]: level 1 if S_15 = 1 and not (S_17 = 1); otherwise 0
   inputs: SpindleAssembly [cytosol] (activates), CentrosomeMat [cytosol] (inhibits)
   SpindleAssembly activates Cytokinesis. CentrosomeMat inhibits Cytokinesis and is dominant to SpindleAssembly.
- BORA [cytosol]: level 1 if S_3 = 1 and not (S_22 = 1 and S_7 = 1); otherwise 0
   inputs: PLK1 [cytosol] (inhibits), Cytokinesis [cytosol] (activates), GSK3B [extracellular] (activates)
   GSK3B activates BORA. PLK1 inhibits BORA when cytokinesis is active and is dominant to GSK3B.
- NEDD9 [cytosol]: level 1 if S_18 = 1; otherwise 0
   inputs: AURKAActive [cytosol] (activates)
   AURKAActive activates NEDD9.
- CDK1CCNBComplex [cytosol]: level 1 if S_2 = 1 and not (S_7 = 1) or S_14 = 1 and not (S_7 = 1) or not (S_2 = 1 or S_14 = 1 or S_7 = 1 or S_13 = 1); otherwise 0
   inputs: hCPEB [cytosol] (activates), CDC25B [cytosol] (activates), Cytokinesis [cytosol] (inhibits), WEE1 [cytosol] (inhibits)
   CDC25B and hCPEB activate CDK1CCNBComplex. Cytokinesis inhibits CDK1CCNBComplex and is dominant to CDC25B and hCPEB. CDK1CCNBComplex is active when all positive and negative regulators are inactive. WEE1 inhibits CDK1CCNBComplex but is not dominant to CDC25B and hCPEB.
- WEE1 [cytosol]: level 1 if not (S_22 = 1); otherwise 0
   inputs: PLK1 [cytosol] (inhibits)
   PLK1 inhibits WEE1.
- CDC25B [cytosol]: level 1 if S_22 = 1 and not (S_7 = 1) or S_18 = 1 and not (S_7 = 1); otherwise 0
   inputs: PLK1 [cytosol] (activates), AURKAActive [cytosol] (activates), Cytokinesis [cytosol] (inhibits)
   AURKAActive and PLK1 activate CDC25B. Cytokinesis inhibit CDC25B and is dominant to AURKAActive and PLK1.
- SpindleAssembly [cytosol]: level 1 if S_17 = 1 and not (S_7 = 1); otherwise 0
   inputs: CentrosomeMat [cytosol] (activates), Cytokinesis [cytosol] (inhibits)
   CentrosomeMat activates SpindleAssembly. Cytokinesis inhibits SpindleAssembly and is dominant to CentrosomeMat.
- TPX2 [cytosol]: level 1 if S_22 = 1; otherwise 0
   inputs: PLK1 [cytosol] (activates)
   PLK1 activates TPX2.
- CentrosomeMat [cytosol]: level 1 if S_11 = 1 and not (S_15 = 1); otherwise 0
   inputs: SpindleAssembly [cytosol] (inhibits), CDK1CCNBComplex [cytosol] (activates)
   CDK1CCNBComplex activates CentrosomeMat. SpindleAssembly inhibits CentrosomeMat and is dominant to CDK1CCNBComplex.
- AURKAActive [cytosol]: level 1 if S_16 = 1 and S_5 = 1 and not (S_20 = 1 and S_18 = 1) or S_10 = 1 and (S_8 = 1 and S_5 = 1 or S_9 = 1 and S_5 = 1) and not (S_20 = 1 and S_18 = 1); otherwise 0
   inputs: PP1 [cytosol] (inhibits), AJUBA [extracellular] (activates), AURKAActive [cytosol] (activates), BORA [cytosol] (activates), NEDD9 [cytosol] (activates), AURKAPresent [cytosol] (activates), TPX2 [cytosol] (activates)
   PP1 inhibits AURKAActive when is AURKAActive is active and is dominant to AJUBA and PP1. AJUBA activates AURAActive when either BORA and AURKAPresent are active or when NEDD9 and AURKAPresent are active. TPX2 activates AURKAActive when AURKAPresent is active.
- STMN [cytosol]: level 1 if not (S_18 = 1); otherwise 0
   inputs: AURKAActive [cytosol] (inhibits)
   AURKAActive inhibit STMN.
- PP1 [cytosol]: level 1 if not (S_18 = 1 or S_11 = 1 or S_7 = 1); otherwise 0
   inputs: AURKAActive [cytosol] (inhibits), CDK1CCNBComplex [cytosol] (inhibits), Cytokinesis [cytosol] (inhibits)
   AURKAActive, CDK1CCNBComplex, and Cytokinesis inhibit PP1.
- GWL_MASTL [cytosol]: level 1 if S_11 = 1 and not (S_23 = 1); otherwise 0
   inputs: PP2A [cytosol] (inhibits), CDK1CCNBComplex [cytosol] (activates)
   CDK1CCNBComplex activates GWL_MASTL. PP2A inhibits GWL_MASTL and is dominant to CDK1CCNBComplex.
- PLK1 [cytosol]: level 1 if S_18 = 1 or S_12 = 1 and not (S_19 = 1) or S_1 = 1 and S_4 = 1; otherwise 0
   inputs: STMN [cytosol] (inhibits), MTCanAct [extracellular] (activates), AURKAActive [cytosol] (activates), STMNCanAct [extracellular] (activates), MT [cytosol] (activates)
   AURKAActive activates PLK1. MT activates PLK1 when MTCanAct is active. STMNCanAct activates PLK1 when STMN is inactive.
- PP2A [cytosol]: level 1 if S_20 = 1 and not (S_6 = 1); otherwise 0
   inputs: PP1 [cytosol] (activates), ENSA [cytosol] (inhibits)
   PP1 activates PP2A. ENSA inhibit PP2A and is dominant to PP1.